Automatic matches of the figure's words to Homo sapiens gene names (unchecked): TG, PYY, TLR4, BAS

Caption: Potential mechanisms underlying RSs regulating the GLA immune-metabolic homeostasis toward NAFLD mitigation. The gut bacterial metabolites released after intake of RSs act as crucial molecules that interact with a broad range of sensing receptors along with the GLA. (1). Secondary BAs bind to TGR5/FXR receptors in the intestine, inhibiting the TLR4/NF-κB inflammatory signaling pathway to ameliorate NAFLD. (2). SCFAs binding with GPR41/GPR43 receptors in the intestine and hepatic activates PPAR-γ/AMPK signaling pathway to inhibit acetyl CoA carboxylase. As such, the production of glucose triglyceride and total cholesterol production is inhibited. (3). SCFAs can enhance the release of pro-peptide YY (PYY)/glucagon-like peptide 1 (GLP-1) by ligand binding with GPR43, which contributes to regulating appetite to maintain energy homeostasis. (4). SCFAs act as a histone deacetylase inhibitor to strengthen intestinal barrier functions, or elevate angiopoietin-like 4 secretions to reduce lipotoxicity and inflammation by potentially activating PPAR-γ. ACC, acetyl-CoA carboxylase; AMPK, adenosine 5′-monophosphate (AMP)-activated protein kinase; ANGPTL4, recombinant human angiopoietin-like protein 4; BAs, bile acids; CAT, catalase; FBA, N-(1-carbamoyl-2-phenyl-ethyl) butyramide; FXR, farnesoid X receptor; GPCR, G protein-coupled receptors; GLP-1, glucagon-like peptide 1; GPR43, G protein-coupled receptor 43; HDAC, histone deacetylase; NF-κB, nuclear factor kappa-B; PGC1α, peroxisome proliferator-activated receptor-γ coactivator-1α; PPAR-γ, peroxisome proliferator activated receptor-γ; SCFAs, short-chain fatty acids; SOD, superoxide dismutase; TC, total cholesterol; TG, triglyceride; TLR4, toll-like receptor 4; PYY, pro-peptide YY.
Paper: Amelioratory Effect of Resistant Starch on Non-alcoholic Fatty Liver Disease via the Gut-Liver Axis. Weifeng Zhu, et al. Front Nutr. 2022;9:861854. PMC9159374, F3
Pathway figure: Amelioratory Effect of Resistant Starch on Non-alcoholic Fatty Liver Disease via the Gut-Liver Axis
